What Can Causal Networks Tell Us about Metabolic Pathways?
What Can Causal Networks Tell Us about Metabolic Pathways?. Rachael Hageman Blair, et al. PLoS Comput Biol. 2012 Apr;8(4):e1002458. PMC3320578, F1

The aliphatic glucosinolate biosynthetic pathway occurs in three stages: (1) side chain elongation, (2) formation of glucone moeity and (3) side-chain modification. The metabolites that are measured in the BaySha RIL population are indicated together with the facilitating enzymes.

Automatic matches of the figure's words to Homo sapiens gene names (unchecked): MT3, KLK15, MAML2, MT4, PRDX6, MAML1
